Increase, Liver steatosis leads to Non-alcoholic fatty liver disease
Key event relationship 3592, AOP-Wiki
Upstream event: Increase, Liver steatosis
Downstream event: Non-alcoholic fatty liver disease

Part of:
- DBDPE-induced DNA damage increase in liver leading to Non-alcoholic fatty liver disease via liver steatosis and inhibition of regeneration (AOP 591)